# SERKAL syndrome
KEGG disease H02317
Category: Reproductive system disease

SERKAL syndrome is an autosomal recessive syndrome that consists of female to male sex reversal and renal, adrenal, and lung dysgenesis and is associated with additional developmental defects. It is caused by loss-of-function mutations in WNT4.

## Genes
WNT4 (Wnt family member 4)

## Pathways
mTOR signaling pathway (hsa04150)
Wnt signaling pathway (hsa04310)
Axon guidance (hsa04360)
Hippo signaling pathway (hsa04390)

## Parent group
46,XX testicular disorder of sex development

## Classification
Human diseases in ICD-11 classification > 20 Developmental anomalies > Multiple developmental anomalies or syndromes > LD2A  Malformative disorders of sex development

## Cross-references
ICD-11: LD2A.Y
MeSH: C567517
OMIM: 611812

## References
Heikkila M et al. The partial female to male sex reversal in Wnt-4-deficient females involves induced expression of testosterone biosynthetic genes and testosterone production, and depends on androgen action. Endocrinology 146:4016-23 (2005) doi:10.1210/en.2005-0463
Mandel H et al. SERKAL syndrome: an autosomal-recessive disorder caused by a loss-of-function mutation in WNT4. Am J Hum Genet 82:39-47 (2008) doi:10.1016/j.ajhg.2007.08.005
